MNXR200258: [acyl-carrier-protein] S-malonyltransferase

Reaction: malonyl-CoA (MNXM1106093) + a holo [CorC acyl-carrier protein] (MNXM1562800) = malonyl-[CorC acyl-carrier protein] (MNXM1562970) + CoA (MNXM727276)
Mass and charge balanced.
Compounds:
- malonyl-CoA (MNXM1106093; chebi:57384), C24H33N7O19P3S, charge -5, SMILES CC(C)(COP(=O)([O-])OP(=O)([O-])OC[C@H]1O[C@@H](N2C=NC3=C2N=CN=C3N)[C@H](O)[C@@H]1OP(=O)([O-])[O-])[C@@H](O)C(=O)NCCC(=O)NCCSC(=O)CC(=O)[O-]
- a holo [CorC acyl-carrier protein] (MNXM1562800; metacycM:CorC-ACP), C14H25N3O8PS*2, charge -1, SMILES [*]N[C@@H](COP(=O)([O-])OCC(C)(C)[C@@H](O)C(=O)NCCC(=O)NCCS)C([*])=O
- malonyl-[CorC acyl-carrier protein] (MNXM1562970; metacycM:Malonyl-CorC), C17H26N3O11PS*2, charge -2, SMILES [*]N[C@@H](COP(=O)([O-])OCC(C)(C)[C@@H](O)C(=O)NCCC(=O)NCCSC(=O)CC(=O)[O-])C([*])=O
- CoA (MNXM727276; chebi:57287), C21H32N7O16P3S, charge -4, SMILES CC(C)(COP(=O)([O-])OP(=O)([O-])OC[C@H]1O[C@@H](N2C=NC3=C2N=CN=C3N)[C@H](O)[C@@H]1OP(=O)([O-])[O-])[C@@H](O)C(=O)NCCC(=O)NCCS
EC numbers: 2.3.1.39 ([acyl-carrier-protein] S-malonyltransferase)

The same reaction in each source database:
- MetaCyc RXN-23752: a holo [CorC acyl-carrier protein] + malonyl-CoA => malonyl-[CorC acyl-carrier protein] + coenzyme A
